SynGO synapse annotation of Slc18a2
GO-CAM causal activity model. Organism: Rattus norvegicus.
Rationale: Immunogold highlighting distribution in neuronal sub-compartments. Selected figures show synaptic vesicle and dense core vesicle in presynaptic compartment as judged by juxtaposition to the PSD.. Experimental description: Material and Methods (Four Adult Sprague-Dawley rats..............)

Annotated activities:
1. activity of Slc18a2 [electron microscopy, immunodetection assay: PMID 8753875]
   occurs in: neuronal dense core vesicle (part of dopaminergic synapse (part of ventral tegmental area)) [PMID 8753875]

2. activity of Slc18a2 [electron microscopy, immunodetection assay: PMID 8753875]
   occurs in: neuronal dense core vesicle (part of dopaminergic synapse (part of striatum)) [PMID 8753875]

Gene products: Slc18a2